A compound

Properties:
- Formula: C27H46O2
- Exact mass: 402.3498
- Mol weight: 402.65

Reactions:
- Cholesterol + [Reduced NADPH---hemoprotein reductase] + Oxygen <=> this compound + [Oxidized NADPH---hemoprotein reductase] + H2O (R12846, EC 1.14.14.-)
- this compound + [Reduced NADPH---hemoprotein reductase] + Oxygen <=> 22,26-Dihydroxycholesterol + [Oxidized NADPH---hemoprotein reductase] + H2O (R12847, EC 1.14.14.-)

Pathways:
- Biosynthesis of various alkaloids (map00996)

Classification:
- Lipids > ST  Sterol lipids > ST01 Sterols > ST0101 Cholesterol and derivatives

Name of this compound: 22-Hydroxycholesterol
KEGG compound C22446
Also called: Cholest-5-ene-3beta,22-diol

Cross-references:
- CAS: 17711-16-9
- PubChem: 497619805
- LIPIDMAPS: LMST01010054
- PDB-CCD: HC9[PDBj]
